Pathway figure: Hypothetic CLV3 signaling pathway model
Paper: Multiple receptor complexes assembled for transmitting CLV3 signaling in Arabidopsis. Yingfang Zhu, et al. Plant Signal Behav. 2010 Mar;5(3):300-302. PMC2881284, F1

Caption: Hypothetic CLV3 signaling pathway model. As it is shown, CLV3 might be transmitted via at least three receptor complexes. The first one is that CLV1 monomer or CLV1 homodimers. The second one is that CLV2-CRN heterodimers forming a tetramer through CRN-CRN interaction. In addition, CLV1, CLV2 and CRN may form complexes as the third and functional receptor complex.
